Target: EIF4A2+EIF4E+EIF4G1
Organism: Homo sapiens
Identifier: complex of P06730_Q04637_Q14240

Regulation collected from pathway and interaction resources:
1. PABPC1 (Polyadenylate-binding protein 1) activates EIF4A2+EIF4E+EIF4G1 [SIGNOR; PMID 30209168]

Intercellular roles and location: intracellular